CHST5: pathway-derived functional interactions
Reactome functional interaction network. Organism: Homo sapiens.

- CHST5 acts on [catalysis] ACAN, FMOD, KERA, LUM, OGN, OMD, PRELP.